# Golvatinib (USAN)
KEGG drug D10224

## Properties
Formula: C33H37F2N7O4
Exact mass: 633.2875
Mol weight: 633.69

## Efficacy
Antineoplastic, Receptor tyrosine kinase inhibitor

## Targets
MET
VEGFR2 (KDR)

## Pathways of the targets
MAPK signaling pathway (hsa04010)
Ras signaling pathway (hsa04014)
Rap1 signaling pathway (hsa04015)
PI3K-Akt signaling pathway (hsa04151)
VEGF signaling pathway (hsa04370)
Pathways in cancer (hsa05200)

## Class
Antineoplastic
DG01918  Tyrosine kinase inhibitor
DG01917  Receptor tyrosine kinase inhibitor

## Classification
Drug groups > Antineoplastic > DG01918  Tyrosine kinase inhibitor > DG01917  Receptor tyrosine kinase inhibitor > DG01367  Golvatinib
Target-based classification of drugs > Protein kinases > Receptor tyrosine kinases (RTK) > VEGFR family > VEGFR2 (KDR)
Target-based classification of drugs > Protein kinases > Receptor tyrosine kinases (RTK) > MET family > MET

## Comment
Chemical structure group: DG01367

## Cross-references
CAS: 928037-13-2
PubChem: 163312255
ChEBI: 177746
PDB-CCD: GV0[PDBj]
